MNXR96778: Cardiolipin hydrolase (periplasm, n-C16:1)

Reaction: Cardiolipin (tetrahexadec-9-enoyl, n-C16:1) + H2O = Phosphatidylglycerol (dihexadec-9-enoyl, n-C16:1) + 1,2-dihexadec-9-enoyl-sn-glycerol 3-phosphate
Mass and charge balanced.

The same reaction in each source database:
- BiGG CLPNH161pp (Cardiolipin hydrolase (periplasm, n-C16:1)): H+ + 1,2-dihexadec-9-enoyl-sn-glycerol 3-phosphate + Phosphatidylglycerol (dihexadec-9-enoyl, n-C16:1) = Cardiolipin (tetrahexadec-9-enoyl, n-C16:1) + H2O H2O
